MNXR180747: 1-octadec-9-enoyl-sn-glycerol 3-phosphateO-acyltransferase ((9Z)-C18:1) (CoA substrate)

Reaction: (9Z)-octadecenoyl-CoA (MNXM1364155) + 1-octadec-9-enoyl-sn-glycerol 3-phosphate (MNXM145555) = 1,2-di-(9Z)-octadecenoyl-sn-glycerol 3-phosphate (MNXM145676) + CoA (MNXM727276)
Not balanced or not checked.
Compounds:
- (9Z)-octadecenoyl-CoA (MNXM1364155; chebi:57387), C39H64N7O17P3S, charge -4, SMILES CCCCCCCC/C=C\CCCCCCCC(=O)SCCNC(=O)CCNC(=O)[C@H](O)C(C)(C)COP(=O)([O-])OP(=O)([O-])OC[C@H]1O[C@@H](N2C=NC3=C2N=CN=C3N)[C@H](O)[C@@H]1OP(=O)([O-])[O-]
- 1-octadec-9-enoyl-sn-glycerol 3-phosphate (MNXM145555; biggM:1odec9eg3p)
- 1,2-di-(9Z)-octadecenoyl-sn-glycerol 3-phosphate (MNXM145676; biggM:pa1819Z1819Z)
- CoA (MNXM727276; chebi:57287), C21H32N7O16P3S, charge -4, SMILES CC(C)(COP(=O)([O-])OP(=O)([O-])OC[C@H]1O[C@@H](N2C=NC3=C2N=CN=C3N)[C@H](O)[C@@H]1OP(=O)([O-])[O-])[C@@H](O)C(=O)NCCC(=O)NCCS

The same reaction in each source database:
- ModelSEED rxn34864 (1-octadec-9-enoyl-sn-glycerol 3-phosphateO-acyltransferase ((9Z)-C18:1) (CoA substrate); R_AGPATCOA1819Z1819Z): Oleoyl-CoA + 1-octadec-9-enoyl-sn-glycerol 3-phosphate = CoA + 1,2-di-(9Z)-octadecenoyl-sn-glycerol 3-phosphate
